N-acetyl-L-glutamine (cpd38475) in ModelSEED biochemistry

formula C7H11N2O4, charge -1; SMILES CC(=O)N[C@@H](CCC(N)=O)C(=O)[O-]; InChIKey KSMRODHGGIIXDV-YFKPBYRVSA-M

Synonyms: (2S)-2-acetamido-5-amino-5-oxopentanoate; Nalpha-Acetyl-L-glutamine

MetaCyc CPD-25531; ChEBI 143879

Consumed in:
- H2O + N-acetyl-L-glutamine <=> Acetate + L-Glutamine (rxn56299)
- N-acetyl-L-glutamine <=> N-acetyl-D-glutamine (rxn56438)